PDE6B (Homo sapiens): relations recorded in KEGG
Pathway Commons derived these pairs by rule from the database's reactions. Any PMIDs belong to those reactions, and may not test the pair.

PDE6B catalyses a step that precedes the step catalysed by ACSL4; ACSM5; ACSS2; ADPGK; ASNS; ASS1; CARNS1; FBP1; HLCS; LIPT1; NADSYN1; PPCS; SEPHS1; SLC27A5.